Organism: Escherichia coli K-12 MG1655
EC: 3.4.11.1, 3.4.11.10
Location: Cytoplasmic
General function: Involved in aminopeptidase activity
Specific function: Presumably involved in the processing and regular turnover of intracellular proteins. Catalyzes the removal of unsubstituted N-terminal amino acids from various peptides. Required for plasmid ColE1 site-specific recombination but not in its aminopeptidase activity. Could act as a structural component of the putative nucleoprotein complex in which the Xer recombination reaction takes place

Reactions:
R-S-Cysteinylglycine + Water <=> S-Substituted L-cysteine + Glycine

Metabolites:
Cysteinylglycine; Glycine; L-Cysteine; L-Proline; L-Prolinylglycine; Water

Gene Ontology:
Component: cell part; cytoplasm; intracellular; intracellular part
Function: aminopeptidase activity; binding; catalytic activity; cation binding; exopeptidase activity; hydrolase activity; ion binding; manganese ion binding; metal ion binding; metalloexopeptidase activity; metallopeptidase activity; peptidase activity; peptidase activity, acting on L-amino acid peptides; transition metal ion binding
Process: macromolecule metabolic process; metabolic process; protein metabolic process; proteolysis

References:
PMID 9278503, PMID 7610040, PMID 7616564, PMID 16738553, PMID 8057849, PMID 2670557, PMID 10449417

Protein: Cytosol aminopeptidase (pepA, b4260, UniProt P68767); also called Aminopeptidase A/I, Leucine aminopeptidase, LAP, Leucyl aminopeptidase